a globoside Gb4Cer (d18:1(4E)) + UDP-alpha-D-galactose = a globoside NOR1 (d18:1(4E)) + UDP + H(+)
Rhea reaction RHEA:48284

Left side:
- a globoside Gb4Cer (d18:1(4E)) [N-acetyl-β-D-galactosaminyl-(1→3)-α-D-galactosyl-(1→4)-β-D-galactosyl-(1→4)-β-D-glucosylceramide]: CHEBI:18259; formula C45H79N2O23R, charge 0; SMILES *C(=O)N[C@@H](CO[C@@H]1O[C@H](CO)[C@@H](O[C@@H]2O[C@H](CO)[C@H](O[C@H]3O[C@H](CO)[C@H](O)[C@H](O[C@@H]4O[C@H](CO)[C@H](O)[C@H](O)[C@H]4NC(C)=O)[C@H]3O)[C@H](O)[C@H]2O)[C@H](O)[C@H]1O)[C@H](O)/C=C/CCCCCCCCCCCCC
- UDP-alpha-D-galactose [UDP-α-D-galactose(2−)]: CHEBI:66914; formula C15H22N2O17P2, charge -2; SMILES O=c1ccn([C@@H]2O[C@H](COP(=O)([O-])OP(=O)([O-])O[C@H]3O[C@H](CO)[C@H](O)[C@H](O)[C@H]3O)[C@@H](O)[C@H]2O)c(=O)[nH]1
Right side:
- a globoside NOR1 (d18:1(4E)) [α-D-galactosyl-(1→4)-N-acetyl-β-D-galactosaminyl-(1→3)-α-D-galactosyl-(1→4)-β-D-galactosyl-(1→4)-β-D-glucosyl-(1↔1')-N-acylsphingosine]: CHEBI:140615; formula C51H89N2O28R, charge 0; SMILES *C(=O)N[C@@H](CO[C@@H]1O[C@H](CO)[C@@H](O[C@@H]2O[C@H](CO)[C@H](O[C@H]3O[C@H](CO)[C@H](O)[C@H](O[C@@H]4O[C@H](CO)[C@H](O[C@H]5O[C@H](CO)[C@H](O)[C@H](O)[C@H]5O)[C@H](O)[C@H]4NC(C)=O)[C@H]3O)[C@H](O)[C@H]2O)[C@H](O)[C@H]1O)[C@H](O)/C=C/CCCCCCCCCCCCC
- UDP [UDP(3−)]: CHEBI:58223; formula C9H11N2O12P2, charge -3; SMILES O=c1ccn([C@@H]2O[C@H](COP(=O)([O-])OP(=O)([O-])[O-])[C@@H](O)[C@H]2O)c(=O)[nH]1
- H(+) [hydron]: CHEBI:15378; formula H, charge 1; SMILES [H+]
Reaction SMILES (left to right): *C(=O)N[C@@H](CO[C@@H]1O[C@H](CO)[C@@H](O[C@@H]2O[C@H](CO)[C@H](O[C@H]3O[C@H](CO)[C@H](O)[C@H](O[C@@H]4O[C@H](CO)[C@H](O)[C@H](O)[C@H]4NC(C)=O)[C@H]3O)[C@H](O)[C@H]2O)[C@H](O)[C@H]1O)[C@H](O)/C=C/CCCCCCCCCCCCC.O=C1C=CN([C@@H]2O[C@H](COP(=O)([O-])OP(=O)([O-])O[C@H]3O[C@H](CO)[C@H](O)[C@H](O)[C@H]3O)[C@@H](O)[C@H]2O)C(=O)N1>>*C(=O)N[C@@H](CO[C@@H]1O[C@H](CO)[C@@H](O[C@@H]2O[C@H](CO)[C@H](O[C@H]3O[C@H](CO)[C@H](O)[C@H](O[C@@H]4O[C@H](CO)[C@H](O[C@H]5O[C@H](CO)[C@H](O)[C@H](O)[C@H]5O)[C@H](O)[C@H]4NC(C)=O)[C@H]3O)[C@H](O)[C@H]2O)[C@H](O)[C@H]1O)[C@H](O)/C=C/CCCCCCCCCCCCC.O=C1C=CN([C@@H]2O[C@H](COP(=O)([O-])OP(=O)([O-])[O-])[C@@H](O)[C@H]2O)C(=O)N1.[H+]
Status: approved, chemically balanced.
Specific form of: a globoside Gb4Cer + UDP-alpha-D-galactose = a globoside NOR1 + UDP + H(+) (RHEA:56184)

Enzymes curated in Swiss-Prot (5 proteins, 5 organisms):
- Gorilla gorilla gorilla (Western lowland gorilla): A4GALT, Lactosylceramide 4-alpha-galactosyltransferase (Q9N290; physiological direction left-to-right; by similarity)
- Homo sapiens (Human): A4GALT, Lactosylceramide 4-alpha-galactosyltransferase (Q9NPC4; physiological direction left-to-right; curator inference; PMID:26773500)
- Mus musculus (Mouse): A4galt, Lactosylceramide 4-alpha-galactosyltransferase (Q67BJ4; physiological direction left-to-right; by similarity)
- Pan troglodytes (Chimpanzee): A4GALT, Lactosylceramide 4-alpha-galactosyltransferase (Q9N291; physiological direction left-to-right; by similarity)
- Rattus norvegicus (Rat): A4galt, Lactosylceramide 4-alpha-galactosyltransferase (Q9JI93; physiological direction left-to-right; by similarity)

Literature: PMID:22965229
